EC 3.6.3.29: molybdate-transporting ATPase (BRENDA)
Reaction: ATP + H2O + molybdate/out = ADP + phosphate + molybdate/in
Class: Hydrolases > Acting on acid anhydrides > Acting on acid anhydrides to catalyse transmembrane movement of substances
Synonyms: afModBCA, HI1470/71, high-affinity molybdate transporter, hiMolBCA, low affinity molybdate transporter, mitochondrial molybdenum transporter, ModA, ModA/WtpA, ModABC, ModABC transporter, ModB, ModBC, ModBCA, ModC, MolA, MolB2C2, MolB2C2-A, MolBC-A, MolBCA, molybdate importer, molybdate transport system, molybdate transporter, molybdate transporter ATPase, molybdate- or tungstate-binding protein, molybdate/tungstate ABC transporter, molybdenum tansporter 1, molybdenum transporter, MOP, More, MOT1, oxyanion permease, PerO, tungstate/molybdate-binding protein, type II molybdate importer, WtpABC